Pathway: L-valine biosynthesis
Organism: Leptospira interrogans serogroup Icterohaemorrhagiae serovar copenhageni (strain Fiocruz L1-130)

Class: Amino-acid biosynthesis

Sub-pathway: L-valine from pyruvate
Step 2 of 4: Ketol-acid reductoisomerase (NADP(+)), gene ilvC (LIC_13393), UniProt Q72M00, EC 1.1.1.86
  (2R)-2,3-dihydroxy-3-methylbutanoate + NADP(+) = (2S)-2-acetolactate + NADPH + H(+) [RHEA:22068]
  (2R,3R)-2,3-dihydroxy-3-methylpentanoate + NADP(+) = (S)-2-ethyl-2-hydroxy-3-oxobutanoate + NADPH + H(+) [RHEA:13493]
  Cofactors: Mg(2+)
  Evidence for the pathway: by sequence model
Step 3 of 4: Dihydroxy-acid dehydratase, gene ilvD (LIC_11101), UniProt Q72TC0, EC 4.2.1.9
  (2R)-2,3-dihydroxy-3-methylbutanoate => 3-methyl-2-oxobutanoate + H2O [RHEA:24809]
  (2R,3R)-2,3-dihydroxy-3-methylpentanoate => (S)-3-methyl-2-oxopentanoate + H2O [RHEA:27694]
  Cofactors: [2Fe-2S] cluster, Mg(2+)
  Evidence for the pathway: by sequence model
